# ATAT1
Organism: Homo sapiens
Identifier: Q5SQI0
Protein name: Alpha-tubulin N-acetyltransferase 1

Regulation collected from pathway and interaction resources:
- MAP3K7 (Mitogen-activated protein kinase kinase kinase 7) activates ATAT1 [PhosphoSite, REACH, SIGNOR; PMID 29703898]
- AR (Androgen receptor) regulates transcription of ATAT1 [HTRIdb; PMID 20610535]
- E2F4 (Transcription factor E2F4) regulates transcription of ATAT1 [HTRIdb; PMID 17531812]
- FOXP3 (Forkhead box protein P3) regulates transcription of ATAT1 [HTRIdb; PMID 20554955]
- HIF1A (Hypoxia-inducible factor 1-alpha) regulates transcription of ATAT1 [HTRIdb; PMID 19828020]
- hsa-miR-23a-3p targets the mRNA of ATAT1 [miRecords; PMID 15131085]
- Small molecules without a cited paper, each acts on ATAT1: 60750 [CancerDrugsDB]
- Phosphorylation at Ser237 by MAP3K7 [PhosphoSite, REACH, SIGNOR; PMID 29703898]

Intercellular roles and location: intracellular